Cephamycin C biosynthesis in Amycolatopsis lactamdurans (Nocardia lactamdurans)

Class: Antibiotic biosynthesis

Member: 3'-hydroxymethylcephem-O-carbamoyltransferase, gene cmcH, UniProt Q51080, EC 2.1.3.-
  Function: Catalyzes the carbamoylation reaction in the cephamycin biosynthesis.
Member: L-lysine-epsilon aminotransferase, gene lat, UniProt Q05174, EC 2.6.1.36
  L-lysine + 2-oxoglutarate = (S)-2-amino-6-oxohexanoate + L-glutamate [RHEA:21200] PMID:10772467
  Cofactors: pyridoxal 5'-phosphate
  Evidence for the pathway: experimental (PMID:10772467, PMID:1917857)
